BSF 302146
organism not stated, Comparative Toxicogenomics Database, MeSH C405519

Interactions in context:
- BSF 302146 binds to and results in decreased activity of EDNRA protein (PMID 15838271)
